# SLC9A2
Organism: Homo sapiens
Identifier: Q9UBY0
Protein name: Sodium/hydrogen exchanger 2

Regulation collected from pathway and interaction resources:
- ABL1 (Tyrosine-protein kinase ABL1) acts on SLC9A2 [HPRD, PhosphoPoint; PMID 10187839]
- SRC (Proto-oncogene tyrosine-protein kinase Src) acts on SLC9A2 [HPRD, PhosphoPoint; PMID 10187839]
- SP1 (Transcription factor Sp1) induces transcription of SLC9A2 [DoRothEA-A, ExTRI, HTRI, HTRIdb, TFactS, TRRUST, DoRothEA confidence A; PMID 11254504, 11287330, 17379926, 17561809]
- SP3 (Transcription factor Sp3) induces transcription of SLC9A2 [DoRothEA-A, ExTRI, HOCOMOCO, HTRI, HTRIdb, TRRUST, DoRothEA confidence A; PMID 11287330, 17379926, 17561809]
- EGR1 (Early growth response protein 1) induces transcription of SLC9A2 [ExTRI, NTNU.Curated, PAZAR, DoRothEA confidence D; PMID 15976391, 22052014]
- NFKB1 complex induces transcription of SLC9A2 [ExTRI, TRRUST; PMID 11254504, 20722069]
- NFKB1+NFKB2 complex induces transcription of SLC9A2 [ExTRI, TRRUST; PMID 11254504, 20722069]
- NFKB1+REL complex induces transcription of SLC9A2 [ExTRI, TRRUST; PMID 11254504, 20722069]
- NFKB1+RELA complex induces transcription of SLC9A2 [ExTRI, TRRUST; PMID 11254504, 20722069]
- NFKB1+RELB complex induces transcription of SLC9A2 [ExTRI, TRRUST; PMID 11254504, 20722069]
- NFKB2 complex induces transcription of SLC9A2 [ExTRI, TRRUST; PMID 11254504, 20722069]
- NFKB2+REL complex induces transcription of SLC9A2 [ExTRI, TRRUST; PMID 11254504, 20722069]
- NFKB2+RELA complex induces transcription of SLC9A2 [ExTRI, TRRUST; PMID 11254504, 20722069]
- NFKB2+RELB complex induces transcription of SLC9A2 [ExTRI, TRRUST; PMID 11254504, 20722069]
- REL complex induces transcription of SLC9A2 [ExTRI, TRRUST; PMID 11254504, 20722069]
- RELA complex induces transcription of SLC9A2 [ExTRI, TRRUST; PMID 11254504, 20722069]
- RELA+RELB complex induces transcription of SLC9A2 [ExTRI, TRRUST; PMID 11254504, 20722069]
- RELB complex induces transcription of SLC9A2 [ExTRI, TRRUST; PMID 11254504, 20722069]
- REL+RELA complex induces transcription of SLC9A2 [ExTRI, TRRUST; PMID 11254504, 20722069]
- REL+RELB complex induces transcription of SLC9A2 [ExTRI, TRRUST; PMID 11254504, 20722069]
- CDX2 (Homeobox protein CDX-2) induces transcription of SLC9A2 [ReMap, TFe, TRRUST, DoRothEA confidence A; PMID 11254504]
- EP300 (Histone acetyltransferase p300) induces transcription of SLC9A2 [TRRUST; PMID 11254504]
- MYOD1 (Myoblast determination protein 1) induces transcription of SLC9A2 [TRRUST, DoRothEA confidence D; PMID 11254504]
- NFKB1 (Nuclear factor NF-kappa-B p105 subunit) induces transcription of SLC9A2 [TRRUST, DoRothEA confidence D; PMID 11254504]
- RELA (Transcription factor p65) induces transcription of SLC9A2 [JASPAR, TRRUST, DoRothEA confidence C; PMID 11254504]

Intercellular roles and location: cell surface, intracellular, plasma membrane, receptor, transmembrane, transporter